HCAA biosynthesis pathway in plants
A novel hydroxycinnamoyl transferase for synthesis of hydroxycinnamoyl spermine conjugates in plants. Hui Peng, et al. BMC Plant Biol. 2019;19:261. PMC6580504, Fig. 1

HCAA biosynthesis pathway in plants. PAL, phenylalanine ammonia lyase; C4H, cinnamate 4-hydroxylase; C3’H, cinnamate 3′-hydrolase; 4CL, 4-coumaroyl-coenzyme A ligase; CCoAMT, caffeoyl-CoA o-methyltransferase; CCR, cinnamoyl Co-A reductase; HCT, Hydroxycinnamoyl transferase; HQT, Hydroxycinnamoyl acid shikimate/quinate transferase; PHT, putrescine hydroxycinnamoyl transferase; SHT, spermidine hydroxycinnamoyl transferase; SPDS, spermidine synthase; SPMS, spermine synthase
